Candidate Homo sapiens genes, from OCR of the figure and alias matching: BNIP3, TSC1, TSC2, RHEB

Caption: Multiple inputs regulate activity of the TOR/Raptor/Lst8 complex (TORC1) through redundant upstream signaling pathways. Interactions leading to activation of a downstream component are indicated by arrows; those that inhibit are indicated by a bar. The canonical Tsc1/Tsc2-dependent TOR pathway is indicated by the blue lines. Recently described Tsc1/Tsc2-independent signals are shown in red. Decreases in cellular energy level (ATP/AMP ratio) cause phosphorylation of Raptor by the AMP-dependent protein kinase, leading to 14-3-3 mediated inhibition of TORC1 []. In response to insulin and other growth factors, Akt phosphorylates and inactivates PRAS40 (not shown), an inhibitor of TORC1 [–]. Decreases in cellular oxygen levels lead to increased expression of hypoxia-induced genes, including Bnip3, which binds and inhibits the small GTPase Rheb [].
Paper: TOR-dependent control of autophagy: biting the hand that feeds. Thomas P. Neufeld. Curr Opin Cell Biol. ;22(2):157-168. PMC2854204, F1
Pathway figure: TOR-dependent control of autophagy: biting the hand that feeds
